SLC6A2
Organism: Homo sapiens
Protein name: Sodium-dependent noradrenaline transporter

Ligands in cell-cell communication lists:
Norepinephrine: listed by MEBOCOST, MetaLinksDB; metabolite transporter; metabolite inhibition; score 990; metabolite activation
Amitriptyline: listed by MetaLinksDB; metabolite inhibition; score 967
Amoxapine: listed by MetaLinksDB; metabolite inhibition; score 962
Amphetamine: listed by MetaLinksDB; metabolite inhibition; score 952; score 992
Cocaine: listed by MetaLinksDB; metabolite inhibition; score 999; metabolite activation
Desipramine: listed by MetaLinksDB; metabolite inhibition; score 999
Doxepin: listed by MetaLinksDB; metabolite inhibition; score 800
Maprotiline: listed by MetaLinksDB; metabolite inhibition; score 971
NE (made or released through uptake): listed by NeuronChatDB; Neurotransmitter
Nortriptyline: listed by MetaLinksDB; metabolite inhibition; score 992
Orphenadrine: listed by MetaLinksDB; metabolite inhibition; score 821